sodium arsenite
Mytilus galloprovincialis, Comparative Toxicogenomics Database, MeSH C017947

Sodium arsenite results in increased expression of protein:
- LOTGIDRAFT_154656 (PMID 26901476)

Effects on cell and tissue processes:
- sodium arsenite results in decreased regulation of immune response, in Tissues (PMID 26901476)
- sodium arsenite results in decreased regulation of response to osmotic stress, in Tissues (PMID 26901476)
- [sodium arsenite results in decreased regulation of response to osmotic stress] which results in decreased abundance of homarine, in Tissues (PMID 26901476)
